Snora70 (MGI:MGI:2148178)
Organism: Mus musculus
Type: Gene Ontology causal activity model

Annotated activities:
- Snora70 has no recorded molecular function [no data found: GO_REF:0000015]
- Snora70 has no recorded biological process [no data found: GO_REF:0000015]
Other statements:
- Snora70 (part of sno(s)RNA-containing ribonucleoprotein complex) [sequence orthology: PMID 11387227]